# FBLN1 mutation
KEGG variant 2192v1, Homo sapiens
Type: Loss of function
Gene: FBLN1  fibulin 1

## Variations
* mutations; OmimVar: 135820

## Networks
* Cytoskeleton in muscle cells (nt06539)

## Diseases
* Synpolydactyly (H00459)

## References
* Debeer P et al. The fibulin-1 gene (FBLN1) is disrupted in a t(12;22) associated with a complex type of synpolydactyly. J Med Genet 39:98-104 (2002) PMID:11836357
